A drug

Properties:
* Formula: C10H14NO6P
* Exact mass: 275.0559
* Mol weight: 275.19

Efficacy:
* Antiglaucoma, Acetylcholinesterase inhibitor

Targets:
* ACHE

Pathways of the targets:
* Cholinergic synapse (hsa04725)

Class:
* Ophthalmic agent
* DG03201  Intraocular pressure lowering agent

This drug is Paraoxon.
KEGG drug D10529

Classification:
* Anatomical Therapeutic Chemical (ATC) classification > S SENSORY ORGANS > S01 OPHTHALMOLOGICALS > S01E ANTIGLAUCOMA PREPARATIONS AND MIOTICS > S01EB Parasympathomimetics > S01EB10 Paraoxon
* Drug groups > Ophthalmic agent > DG03201  Intraocular pressure lowering agent
* Target-based classification of drugs > Enzymes > Hydrolases (EC3) > Carboxylic-ester hydrolases > ACHE

Comment:
* Organophosphorus compound
* Same as: C06606
* ATC code: S01EB10

Cross-references:
* CAS: 311-45-5
* PubChem: 254741491
